Cripto (MGI:MGI:98658)
GO-CAM causal activity model. Organism: Mus musculus.

Annotated activities:
- Cripto has growth factor activity [sequence orthology: PMID 8006041]
- Cripto acts causally upstream of or within positive regulation of cell-matrix adhesion [mutant phenotype: PMID 9876177]
- Cripto acts causally upstream of or within vasculogenesis (occurs in yolk sac) [mutant phenotype: PMID 9876177]
- Cripto acts causally upstream of or within cardiac muscle cell differentiation (occurs in heart) [mutant phenotype: PMID 9876177]
- Cripto acts causally upstream of or within positive regulation of fibroblast proliferation [mutant phenotype: PMID 9876177]
- Cripto acts causally upstream of or within regulation of cell migration [mutant phenotype: PMID 9876177]
- Cripto acts causally upstream of or within negative regulation of transforming growth factor beta receptor signaling pathway [genetic interaction: PMID 17991893]
- Cripto acts causally upstream of or within regulation of signal transduction [direct assay: PMID 17936261]
- Cripto acts causally upstream of or within gastrulation [genetic interaction: PMID 18241853]
- Cripto acts causally upstream of or within anterior/posterior axis specification [genetic interaction: PMID 18241853]
- Cripto acts causally upstream of or within in utero embryonic development [mutant phenotype: PMID 9876177]
- Cripto acts causally upstream of or within not epidermal growth factor receptor signaling pathway [sequence orthology: PMID 8006041]
- Cripto acts causally upstream of or within anterior/posterior axis specification, embryo [mutant phenotype: PMID 9790191]
- Cripto acts causally upstream of or within positive regulation of cell population proliferation [sequence orthology: PMID 8006041]
- Cripto acts causally upstream of or within positive regulation of MAP kinase activity [sequence orthology: PMID 9013573]
- Cripto acts causally upstream of or within positive regulation of transcription by RNA polymerase II (input Mixl1) [genetic interaction: PMID 17568773]
- Cripto has protein binding; input Gdf3 [physical interaction: PMID 16368929]
- Cripto has protein binding; input Hspa5 [physical interaction: PMID 17991893]
Other statements:
- Cripto (located in Golgi apparatus) [direct assay: PMID 8588926]
- Cripto (located in cell surface) [direct assay: PMID 17991893]
- Cripto (located in cytoplasm (part of mammary gland epithelium)) [direct assay: PMID 18425773]
- Cripto (located in cytoplasm) [direct assay: PMID 8588926]
- Cripto (located in extracellular region) [direct assay: PMID 10640699]
- Cripto (located in nucleus) [direct assay: PMID 8588926]
- Cripto (located in perinuclear region of cytoplasm) [direct assay: PMID 8588926]
- Cripto (located in plasma membrane) [direct assay: PMID 10640699]